TMOD1 (Homo sapiens): relations recorded in Comparative Toxicogenomics Database
This database curates links between chemicals and genes. Its gene-to-gene pairs are inferred by rule, often only because both genes are linked to the same chemical, so the cited papers may not show a direct effect.

TMOD1 has its expression controlled by ESR1 [PMID 19059307]; ESR2 [PMID 19059307]; NOG [PMID 27188386].
TMOD1 is affected by 17beta-estradiol [PMID 14699072, 20660070]; 2,3,7,8-tetrachlorodibenzodioxine [PMID 19692669, 21570461, 21724226, 22298810, 32109520]; 2-methylcholine [PMID 21179406]; 2-palmitoylglycerol [PMID 37199045]; 3,3',4,4',5-pentachlorobiphenyl [PMID 19692669]; 8-Br-cAMP [PMID 20147733]; CGP 52608 [PMID 28238834]; all-trans-retinoic acid [PMID 21934132]; benzo[a]pyrene [PMID 27901495]; benzo[e]pyrene [PMID 30157460]; bisphenol F [PMID 31601247]; calcitriol [PMID 16002434]; cobalt dichloride [PMID 19376846]; copper(II) sulfate [PMID 19549813]; cyclosporin A [PMID 20106945, 27989131]; dioxygen [PMID 26516004]; dorsomorphin [PMID 27188386]; doxorubicin [PMID 29803840]; entinostat [PMID 26272509, 27188386]; fulvestrant [PMID 31601247]; methapyrilene [PMID 30157460]; nickel sulfate [PMID 22714537]; paracetamol [PMID 26690555]; progesterone [PMID 20660070]; raloxifene hydrochloride [PMID 14699072, 19059307].
TMOD1 is affected by silicon dioxide [PMID 25351596]; sodium arsenite [PMID 28589171, 34032870, 37682722]; sulforaphane [PMID 31838189]; tamoxifen [PMID 14699072, 19059307]; trichostatin A [PMID 28542535]; triclosan [PMID 30510588]; troglitazone [PMID 19140230]; tungsten molecular entity [PMID 28666766]; valproic acid [PMID 23179753, 25979313, 28001369, 29154799]; zoledronic acid [PMID 24714768].
TMOD1 is in a complex with RORA.